Organism: Nitrobacter hamburgensis (strain DSM 10229 / NCIMB 13809 / X14)

Sub-pathway: (S)-malate from isocitrate
Step 2 of 2: Malate synthase G, gene glcB (Nham_3565), UniProt Q1QHK3, EC 2.3.3.9
  glyoxylate + acetyl-CoA + H2O = (S)-malate + CoA + H(+) [RHEA:18181]
  Cofactors: Mg(2+)
  Location: Cytoplasm
  Function: Involved in the glycolate utilization. Catalyzes the condensation and subsequent hydrolysis of acetyl-coenzyme A (acetyl-CoA) and glyoxylate to form malate and CoA.
  Evidence for the pathway: by sequence model

Pathway: glyoxylate cycle (carbohydrate metabolism) in Nitrobacter hamburgensis (strain DSM 10229 / NCIMB 13809 / X14).
